BTG1: innate immunity interactions
Curated in InnateDB. Organism: Homo sapiens.

BTG1 interacts with CNOT8 (physical association). two hybrid, PMID 21900206; two hybrid, PMID 25416956
NME2 interacts with BTG1 (physical association; BTG1 dna). chromatin immunoprecipitation assay, epithelial cell of lung, lung adenocarcinoma cell line, PMID 25249619